MNXR182631: Digalactosyldiacylglycerol synthase

Reaction: UDP + 1-18:3-2-16:0-digalactosyldiacylglycerol + H(+) = UDP-alpha-D-galactose + 1-18:2-2-16:1-monogalactosyldiacylglycerol
Mass and charge balanced.
Compounds:
- UDP (MNXM1102128; chebi:58223), C9H11N2O12P2, charge -3, SMILES O=C1C=CN([C@@H]2O[C@H](COP(=O)([O-])OP(=O)([O-])[O-])[C@@H](O)[C@H]2O)C(=O)N1
- 1-18:3-2-16:0-digalactosyldiacylglycerol (MNXM13873; metacycM:CPD-8162), C49H86O15, charge 0, SMILES CC/C=C\C/C=C\C/C=C\CCCCCCCC(=O)OC[C@H](CO[C@@H]1O[C@H](CO[C@@H]2O[C@H](CO)[C@H](O)[C@H](O)[C@H]2O)[C@H](O)[C@H](O)[C@H]1O)OC(=O)CCCCCCCCCCCCCCC
- H(+) (MNXM1; mnx:PROTON), H, charge 1, SMILES [H+]
- UDP-alpha-D-galactose (MNXM1104754; chebi:66914), C15H22N2O17P2, charge -2, SMILES O=C1C=CN([C@@H]2O[C@H](COP(=O)([O-])OP(=O)([O-])O[C@H]3O[C@H](CO)[C@H](O)[C@H](O)[C@H]3O)[C@@H](O)[C@H]2O)C(=O)N1
- 1-18:2-2-16:1-monogalactosyldiacylglycerol (MNXM6593; metacycM:CPD-8075), C43H76O10, charge 0, SMILES CCCCC/C=C\C/C=C/CCCCCCCC(=O)OC[C@H](CO[C@@H]1O[C@H](CO)[C@H](O)[C@H](O)[C@H]1O)OC(=O)CCCCC/C=C\CCCCCCCC
EC numbers: 2.4.1.241 (digalactosyldiacylglycerol synthase)

The same reaction in each source database:
- ModelSEED rxn38941 (Digalactosyldiacylglycerol synthase; RXN-1225.c.chlamyexp.CPD-8075_CPD-8162): UDP-galactose + 1-(9Z,12Z-octadecadienoyl)-2-(7Z-hexadecenoyl)-3-O-beta-D-galactosyl-sn-glycerol = UDP + 1-18:3-2-16:0-digalactosyldiacylglycerol
